# TPP regulon

Organism: Shewanella pealeana ATCC 700345
Source: RegPrecise 3
Regulator type: RNA regulatory element
Size: 10 genes in 2 operons
Method: comparative genomics reconstruction; positions are relative to the first gene's start codon

Regulated operons:
- thiC-thiDE-thiF-thiS-thiG-thiH. Element: GCTCATCTTGTCGGA... at -246 (score 71). Genes: thiC (Spea_2383): Phosphomethylpyrimidine synthase; thiDE (Spea_2382): Phosphomethylpyrimidine kinase (EC 2.7.4.7) / Thiamin-phosphate pyrophosphorylase (EC 2.5.1.3); thiF (Spea_2381): Sulfur carrier protein adenylyltransferase ThiF; thiS (Spea_2380): Sulfur carrier protein ThiS; thiG (Spea_2379): Thiazole synthase; thiH (Spea_2378): 2-iminoacetate synthase (EC 1.3.99.n2).
- omp_thi-ykoF-pnuT-thiK. Element: CGCTCGCCAAGGGGT... at -182 (score 66.8). Genes: omp_thi (Spea_1828): predicted thiamin-specific outer membrane transporter, TonB-dependent; ykoF (Spea_1829): Thiamin/hydroxymethyl pyrimidine-binding YkoF, putative; pnuT (Spea_1830): Predicted thiamin transporter PnuT; thiK (Spea_1831): predicted thiamine kinase, aminoglycoside phosphotransferase family.

Biological process: Thiamine biosynthesis
Effector: Thiamine pyrophosphate
Regulator family: RF00059
Regulog: TPP - Shewanellaceae
